MSTN-SGTA complex
Homo sapiens, CORUM

The N-terminal signal peptide of myostatin is essential for its association with hSGT (small glutamine-rich tetratricopeptide repeat-containing protein). The authors assume, that hSGT probably functions as a molecular chaperone involved in protein folding and processing and suggest that hSGT may play a role in the regulation of myostatin secretion and activation.

Functions: regulation of transforming growth factor beta receptor signaling pathway; cytokine-mediated signaling pathway; regulation of muscle cell differentiation
Cell line: skeletal muscle
Purification: anti tag coimmunoprecipitation; pull down
Reference: PMID 14623262

Subunits (2):
- MSTN (myostatin): Growth/differentiation factor 8
- SGTA (small glutamine rich tetratricopeptide repeat co-chaperone alpha): Small glutamine-rich tetratricopeptide repeat-containing protein alpha
